EC 2.3.2.24: (E3-independent) E2 ubiquitin-conjugating enzyme (BRENDA) (part 2 of 2)
Reaction: S-monoubiquitinyl-[(E3-independent) E2 ubiquitin-conjugating E2 enzyme]-L-cysteine + [acceptor protein]-L-lysine = [(E3-independent) E2 ubiquitin-conjugating enzyme]-L-cysteine + N6-monoubiquitinyl-[acceptor protein]-L-lysine

Inhibitors (-):
- relatively insensitive to iodoacetamide inhibition; Oryctolagus cuniculus [Klemperer 1989]
- arsenite (specific for vicinal sulfhydryl sites in proteins, irreversible or very slow reversible, instead of other inhibition with arsenite which is usually rapidly reversed upon addition of competitive dithiol compounds); Oryctolagus cuniculus [Klemperer 1989]
- casein (71 microM inhibited by 50%, with 79 microM cytochrome c, competitive inhibition); Oryctolagus cuniculus [Klemperer 1989]
- iodoacetamide (reacts slowly, relative insenstitive to iodoacetamide. This property distinguishes E2230K from other E2 proteins); Oryctolagus cuniculus [Klemperer 1989]
- lysozyme (139 microM inhibited by 90%, with 79 microM cytochrome c, competitive inhibition); Oryctolagus cuniculus [Klemperer 1989]

KM:
- 0.00083 mM for [histone H2A]-L-lysine (E2 enzyme of 20 kDa, pH 7.5, 37°C); Oryctolagus cuniculus [Haas 1988]
- 0.0013 mM for [histone H3]-L-lysine (pH 7.0, 37°C, Vmax, 0.06 microM); Oryctolagus cuniculus [Klemperer 1989]
- 0.0015 mM for [histone H2B]-L-lysine (E2 enzyme of 20 kDa, pH 7.5, 37°C); Oryctolagus cuniculus [Haas 1988]
- 0.0028 mM for [histone H2A]-L-lysine (E2 enzyme of 32 kDa, pH 7.5, 37°C); Oryctolagus cuniculus [Haas 1988]
- 0.012 mM for [histone H2B]-L-lysine (E2 enzyme of 32 kDa, pH 7.5, 37°C); Oryctolagus cuniculus [Haas 1988]
- 0.125 mM for [cytochrome c]-L-lysine (pH 7.0, 37°C, Vmax, 0.12 microM); Oryctolagus cuniculus [Klemperer 1989]

kcat:
- 0.001 s-1 for [histone H2A]-L-lysine (E2 enzyme of 20 kDa, pH 7.5, 37°C); Oryctolagus cuniculus [Haas 1988]
- 0.0013 s-1 for [histone H2A]-L-lysine (E2 enzyme of 32 kDa, pH 7.5, 37°C); Oryctolagus cuniculus [Haas 1988]
- 0.0022 s-1 for [histone H2B]-L-lysine (E2 enzyme of 20 kDa, pH 7.5, 37°C); Oryctolagus cuniculus [Haas 1988]
- 0.003 s-1 for [histone H3]-L-lysine (pH 7.0, 37°C, Vmax, 0.06 microM); Oryctolagus cuniculus [Klemperer 1989]
- 0.0033 s-1 for [histone H2B]-L-lysine (E2 enzyme of 32 kDa, pH 7.5, 37°C); Oryctolagus cuniculus [Haas 1988]
- 0.00617 s-1 for [cytochrome c]-L-lysine (pH 7.0, 37°C, Vmax, 0.12 microM); Oryctolagus cuniculus [Klemperer 1989]

Specific activity:
- 0.81 µmol/min/mg (pH 7.0, 37°C, purified enzyme, in the presence of 79 microM yeast cytochrome c and 0.1 microM E1 protein); Oryctolagus cuniculus [Klemperer 1989]

Function:
- UCP ubiquitinates itself independent of E3 ubiquitin ligase in vitro using mixed lysine linkages. E2-EPF ubiquitin carrier protein (UCP) possesses E3 ubiquitin ligase activity via its cysteine 118 residue. E2-EPF UCP elongates E3-independent polyubiquitin chains on the lysine residues of von Hippel-Lindau protein (pVHL) and its own lysine residues both in vitro and in vivo. The initiation of the ubiquitin reaction depends on not only Lys11 linkage but also the Lys6, Lys48 and Lys63 residues of ubiquitin, which are involved in polyubiquitin chain formation on UCP itself. UCP self-association occurred through the UBC domain, which also contributes to the interaction with pVHL. The polyubiquitin chains appears on the N-terminus of UCP in vivo, which indicates that the N-terminus of UCP contains target lysines for polyubiquitination. The Lys76 residue of UCP is the most critical site for auto-ubiquitination, whereas the polyubiquitin chain formation on pVHL occurrs on all three of its lysines (Lys159, Lys171 and Lys196). Polyubiquitin chain formation requires the coordination of Cys95 and Cys118 between two interacting molecules. The mechanism of the polyubiquitin chain reaction of UCP may involve the transfer of ubiquitin from Cys95 to Cys118 by trans-thiolation, with polyubiquitin chains forming at Cys118 by reversible thioester bonding. The polyubiquitin chains are then moved to the lysine residues of the substrate by irreversible isopeptide bonding. During the elongation of the ubiquitin chain, an active Cys118 residue is required in both parts of UCP, namely, the catalytic enzyme and the substrate. Residue Cys118 plays a key role in the autoubiquitination of UCP. Reaction mechanism, overview; Homo sapiens [Lim 2016]
- homology modeling of UBE2O, using the recombinant enzyme and structure of the MZM-REP domains of Mind bomb 1 (Mib1, PDB ID 4XI6) and the UBC domain of baculoviral IAP repeat-containing protein 6 (BIRC6, PDB ID 3CEG), respectively, overview. UBE2O also displays nonenzymatic functions, and as a protein-interacting partner it can block protein ubiquitination. The N-terminus of UBE2O interacts efficiently with the TRAF domain in TNF receptor-associated factor 6 (TRAF6), prevents its K63-linked polyubiquitination, competes with myeloid differentiation primary response protein MyD88 for TRAF6, and thus suppresses the activation of NF-kappaB induced by lipopolysaccharide and interleukin-1beta. Loss of the UBC domain in UBE2O does not affect this regulation, indicating that its nonenzymatic function prevents TRAF6 ubiquitination; Homo sapiens [Ullah 2019]
- evolution (ubiquitin-conjugating enzyme E2 O (UBE2O) is a member of the E2 family of the ubiquitin-proteasome system (UPS). Unlike most members of this family which are about 20 to 25 kDa in molecular weight, UBE2O is unusually large, with a molecular weight of 141 kDa); Homo sapiens [Ullah 2019]
- malfunction (UBE2O knockdown elevates the amplitude of the circadian clock in human osteosarcoma U2OS cells. Full-length UBE2O and the CR2 truncation rescue the effect of UBE2O knockdown on the BMAL1 protein level); Homo sapiens [Chen 2018]
- malfunction (a UCP mutant in which Cys118 is changed to alanine (UCPC118A) does not form a polyubiquitin chain but strongly accumulates mono- and di-ubiquitin via auto-ubiquitination); Homo sapiens [Lim 2016]
- malfunction (inhibition of UBE2O or depletion of UBE2O leads to the reduced growth of breast and prostate cancer cells, but inactivation of AMPKalpha2 abrogates the beneficial effect caused by the UBE2O loss); Homo sapiens [Ullah 2019]
- metabolism (UBE2O is a critical regulator in the ubiquitin-proteasome system, which modulates BMAL1 transcriptional activity and circadian function by promoting BMAL1 ubiquitination and degradation under normal physiological conditions. UBE2O regulates BMAL1 protein level and stability); Homo sapiens [Chen 2018]
- metabolism (the ubiquitin-proteasome system is an important regulatory machinery involved in proteostasis and cellular signaling. Proteins are ubiquitinated via the concerted action of E1 ubiquitin-activating enzymes, E2 ubiquitin-conjugating enzymes, and E3 ubiquitin ligases. UBE2O is an E2/E3 hybrid enzyme and exhibits both the E2 and E3 activities. Role of UBE2O in the development of hematological disorders and cancers, overview); Homo sapiens [Ullah 2019]
- physiological function (E2 enzyme HIP2-ubiquitin thioester complexes remain predominantly monomeric in solution); Saccharomyces cerevisiae [Cook 2015]
- physiological function (E2 enzyme HIP2-ubiquitin thioester complexes remain predominantly monomeric in solution. Models of the HIP2-ubiquitin complex show an open or backbent conformation similar to UbcH5b-ubiquitin where the ubiquitin-associated UBA domain and covalently attached ubiquitin reside on opposite ends of the catalytic domain. Full length HIP2 exhibits a fivefold increase in the formation rate of diubiquitin compared to a HIP2 lacking the UBA domain); Homo sapiens [Cook 2015]
- physiological function (UCP possesses not only E2 ubiquitin conjugating enzyme activity but also E3 ubiquitin ligase activity, and Cys118 is critical for polyubiquitin chain formation); Homo sapiens [Lim 2016]
- physiological function (dysregulation of the circadian rhythm is associated with many diseases, including diabetes, obesity, and cancer. Aryl hydrocarbon receptor nuclear translocator-like protein 1 (Arntl or Bmal1) is the only clock gene whose loss disrupts circadian locomotor behavior in constant darkness. BMAL1 transcription factor levels are affected by proteasomal inhibition and by several enzymes in the ubiquitin-proteasome system. Specific interaction between BMAL1 and ubiquitin-conjugating enzyme E2 O (UBE2O), an E3-independent E2 ubiquitin-conjugating enzyme (i.e. hybrid E2/E3 enzyme) is detetcted, UBE2O expression reduces BMAL1 levels by promoting its ubiquitination and degradation. UBE2O expression/knockdown diminishes/increases, respectively, BMAL1-mediated transcriptional activity but does not affect BMAL1 gene expression. The conserved region 2 (CR2) in UBE2O significantly enhances BMAL1 ubiquitination and decreases BMAL1 protein levels. The CR2 domain alone can enhance BMAL1 ubiquitination and its protein level); Homo sapiens [Chen 2018]
- physiological function (the enzyme forms a labile ubiquitin adduct in the presence of E1, ubiquitin, and MgATP and catalyzes the conjugation of ubiquitin to protein substrates, independent of E3); Oryctolagus cuniculus [Klemperer 1989]
- physiological function (the ubiquitin-conjugating enzyme E2 O (UBE2O) is an E3-independent E2 (i.e. an E2/E3 hybrid enzyme), can directly mediate the ubiquitination of many substrates, e.g. 5'-AMP-activated protein kinase catalytic subunit alpha2 (AMPKalpha2), tumor suppressor ubiquitin carboxyl-terminal hydrolase BAP1, mixed-lineage leukemia (MLL) protein, SMAD family member 6 (SMAD6), transcription factor c-Maf and aryl hydrocarbon receptor nuclear translocator-like protein 1 (ARNTL or BMAL1), and free ribosomal proteins, which are ubiquitinated in distinct ways, thereby associating UBE2O with a variety of biological functions. The presence of multifunctional domains in UBE2O suggests that it might act on a broad spectrum of targets and execute diverse biological functions. Although UBE2O is first identified as an E2 enzyme, it is subsequently discovered that it also functions as an E2/E3 hybrid enzyme. UBE2O also functions as an E3 enzyme which is fused to an E2 enzyme and carries out the E3-independent ubiquitination. UBE2O may involve an intramolecular thiol relay mechanism. UBE2O mediates monoubiquitination, multi-monoubiquitination, and polyubiquitination of different substrates and thereby performs its diverse functions. UBE2O specifically targets AMPKalpha2 but not AMPKalpha1 for the formation of K48-linked polyubiquitin chains and for its subsequent degradation by the 26S proteasome, importance of UBE2O-mediated ubiquitination of AMPKalpha2 on tumor cell growth); Homo sapiens [Ullah 2019]

Localisation:
- even though UBE2O has two nuclear localization sequences (NLSs), only a small fraction of this protein is translocated to the nucleus, which suggests that its localization may be governed by specific signaling pathways, post-translational modifications, or protein-protein interactions. In fact, UBE2O contains several potential phosphorylation sites and their phosphorylation may regulate UBE2O localization and its physiological roles; Homo sapiens [Ullah 2019]
- cytosol; Homo sapiens [Ullah 2019, Chen 2018]
- nucleus; Homo sapiens [Ullah 2019, Chen 2018]

Source tissue:
- UBE2O mRNA is expressed in all organs but preferentially in heart and skeletal muscle; Homo sapiens [Ullah 2019]
- carcinoma cell (UBE2O expression in cell lines and cancers, and UBE2O expression and mutation in cancers, detailed overview); Homo sapiens [Ullah 2019]
- heart; Homo sapiens [Ullah 2019]
- liver; Homo sapiens [Ullah 2019]
- osteosarcoma cell; Homo sapiens [Chen 2018]
- reticulocyte; Oryctolagus cuniculus, Homo sapiens [Klemperer 1989, Pickart 1985, Haas 1988]
- skeletal muscle; Homo sapiens [Ullah 2019]
- U2-OS cell; Homo sapiens [Chen 2018]

Post-translational modification:
- phosphoprotein (UBE2O contains several potential phosphorylation sites and their phosphorylation may regulate UBE2O localization and its physiological roles); Homo sapiens [Ullah 2019]

Variants:
- UBE2O knockdown in U2-O2 cells. UBE2O knockdown elevates the amplitude of the circadian clock in human osteosarcoma U2OS cells. Full-length UBE2O and the CR2 truncation rescue the effect of UBE2O knockdown on the BMAL1 protein level; Homo sapiens [Chen 2018]
- construction of UCP knockdown cells using a UCP gene-specific shRNA construct. Although UCPDELTAN deletion mutant harbors catalytic active cysteine residues, it cannot ubiquitinate Hippel-Lindau protein (pVHL) due to the missing N-terminus, which forms part of the binding site for pVHL. The UCPC95A/UCPDELTAN pair degrades pVHL in vivo, whereas the UCPDELTAN/UCPC118A pair cannot degrade pVHL. The activity of the recombinant mutant enzymes varies dependent on the fusion tag, overview; Homo sapiens [Lim 2016]
- C118A (site-directed mutagenesis, inactive mutant); Homo sapiens [Lim 2016]
- C95A (site-directed mutagenesis, the mutant shows impaired ubiquination activity); Homo sapiens [Lim 2016]
- K76R/K100R (site-directed mutagenesis, the mutant shows reduced autoubiquitination activity compared to wild-type); Homo sapiens [Lim 2016]

Subunits:
- the major functional domains of UBE2O include three conserved regions (CR1, CR2, and CR3), a coiled-coil (CC) domain, a UBC domain, and two putative nuclear localization sequences (NLSs). CR1 and CR2 act as substrate-binding domains, although their binding capability is variable, whereas the UBC domain can interact with multiple E3 ligases; Homo sapiens [Ullah 2019]
- dimer (E2 enzymes spontaneeously dimerize in solution, in vitro, in absence of charged ubiquitin); Homo sapiens [David 2010]
- dimer (E2 enzymes spontaneously dimerize in solution, in vitro, in absence of charged ubiquitin); Homo sapiens [David 2010]
- monomer (1 * 230000, SDS-PAGE); Oryctolagus cuniculus [Klemperer 1989]

Molecular weight:
- 141000 Da; Homo sapiens [Ullah 2019]
- 17760 Da (calculated); Clonorchis sinensis [Song 2004]
- 230000 Da (gel fitration); Oryctolagus cuniculus [Klemperer 1989]

pH optimum:
- 7 (assay at); Oryctolagus cuniculus [Klemperer 1989]
- 7.5 (assay at); Homo sapiens [Lim 2016]
- 7.5 (assay at, polyubiquitination); Homo sapiens [David 2010]

Temperature optimum:
- 37 °C (assay at); Oryctolagus cuniculus, Homo sapiens [Klemperer 1989, Lim 2016]
- 37 °C (assay at, polyubiquitination); Homo sapiens [David 2010]

pI:
- 4.3 (calculated); Clonorchis sinensis [Song 2004]

Cloning:
- expressed and transformed into Escherichia coli (BL-21 DE3) using pET22 vector in frame to a C-terminal His6 tag; Homo sapiens [David 2010]
- expression in Escherichia coli; Clonorchis sinensis [Song 2004]
- gene UBE2O, cloned from liver, DNA and amino acid sequence determination and comparisons; Homo sapiens [Ullah 2019]
- gene UBE2O, recombinant expression of Strep-tagged UBE2O in HEK-293 cells, coexpression with FLAG-tagged BMAL1 transcription factor; Homo sapiens [Chen 2018]
- recombinant expression of diversely tagged wild-type and mutant UCP enzymes in HEK-293T cells, the activity of the recombinant mutant enzymes varies dependent on the fusion tag, overview; Homo sapiens [Lim 2016]

Purification:
- purification about 7fold with 20% recovery, gel filtration, ammonium sulfate fractionation, FPLC anion exchange on a Mono Q coloumn, E2230K is completely separated from other E2 proteins by the gel filtration step; Oryctolagus cuniculus [Klemperer 1989]
- recombinant protein, Ni-NTA column; Homo sapiens [David 2010]
- recombinant tagged wild-type and mutant UCP enzymes by affinity chromatography from HEK-293T cells; Homo sapiens [Lim 2016]

Application:
- diagnostics (high expression of UBE2O is associated with low survival rate of gastric, lung, breast, and prostate cancer patients); Homo sapiens [Ullah 2019]
- drug development (E2 ubiquitin-conjugating enzymes might be potential drug targets, potential strategies for drug discovery targeting UBE2O, overview); Homo sapiens [Ullah 2019]

Names used:
- arsenite-sensitive E2; Oryctolagus cuniculus [Klemperer 1989]
- biquitin carrier protein D4; Homo sapiens [David 2010]
- biquitin-conjugating enzyme E2 T; Homo sapiens [David 2010]
- CDC34; Saccharomyces cerevisiae [Pitluk 1995]
- CLF_100482; Clonorchis sinensis [Song 2004]
- E2 ubiquitin-conjugating enzyme; Homo sapiens [David 2010]
- E2-EPF ubiquitin carrier protein; Homo sapiens [Lim 2016]
- E2-EPF UCP; Homo sapiens [Lim 2016]
- E2/E3 hybrid enzyme; Homo sapiens [Ullah 2019, Chen 2018]
- E2230K (the enzyme prepapration forms a labile addct with a molecular weight of ca. 230 kDa); Oryctolagus cuniculus [Klemperer 1989]
- HIP2; Homo sapiens [Cook 2015]
- N-terminus-conjugating E2; Homo sapiens [David 2010]
- UB carrier protein (E2); Oryctolagus cuniculus [Klemperer 1989]
- Ubc1; Saccharomyces cerevisiae [Cook 2015]
- Ubc3; Saccharomyces cerevisiae [Pitluk 1995]
- UbcH10; Homo sapiens [Shin 2011]
- UBE2A; Homo sapiens [David 2010]
- UBE2B; Homo sapiens [David 2010]
- UBE2C; Homo sapiens [David 2010, Shin 2011]
- UBE2D1; Homo sapiens [David 2010]
- UBE2D2; Homo sapiens [David 2010]
- UBE2D3; Homo sapiens [David 2010]
- UBE2D4; Homo sapiens [David 2010]
- UBE2E1; Homo sapiens [David 2010]
- UBE2E2; Homo sapiens [David 2010]
- UBE2E3; Homo sapiens [David 2010]
- UBE2G1; Homo sapiens [David 2010]
- UBE2G2; Homo sapiens [David 2010, Shin 2011]
- UBE2H; Homo sapiens [David 2010]
- UBE2K; Homo sapiens [David 2010, Shin 2011, Cook 2015]
- UBE2L3; Homo sapiens [David 2010]
- UBE2N; Homo sapiens [David 2010]
- UBE2O; Homo sapiens [Ullah 2019, Chen 2018]
- UBE2Q2; Homo sapiens [David 2010]
- UBE2R1; Homo sapiens [David 2010]
- UBE2R2; Homo sapiens [David 2010]
- UBE2S; Homo sapiens [David 2010]
- UBE2T; Homo sapiens [David 2010]
- UBE2V1; Homo sapiens [David 2010]
- UBE2V2; Homo sapiens [David 2010]
- UBE2W; Homo sapiens [David 2010]
- ubiquitin carrier protein A; Homo sapiens [David 2010]
- ubiquitin carrier protein B; Homo sapiens [David 2010]
- ubiquitin carrier protein C; Homo sapiens [David 2010]
- ubiquitin carrier protein D1; Homo sapiens [David 2010]
- ubiquitin carrier protein D2; Homo sapiens [David 2010]
- ubiquitin carrier protein D3; Homo sapiens [David 2010]
- Ubiquitin carrier protein E1; Homo sapiens [David 2010]
- ubiquitin carrier protein E2; Homo sapiens [David 2010]
- ubiquitin carrier protein E3; Homo sapiens [David 2010]
- Ubiquitin carrier protein G1; Homo sapiens [David 2010]
- Ubiquitin carrier protein G2; Homo sapiens [David 2010]
- ubiquitin carrier protein H; Homo sapiens [David 2010]
- Ubiquitin carrier protein L3; Homo sapiens [David 2010]
- ubiquitin carrier protein N; Homo sapiens [David 2010]
- Ubiquitin carrier protein Q2; Homo sapiens [David 2010]
- ubiquitin carrier protein R2; Homo sapiens [David 2010]
- ubiquitin carrier protein S; Homo sapiens [David 2010]
- ubiquitin carrier protein T; Homo sapiens [David 2010]
- ubiquitin carrier protein W; Homo sapiens [David 2010]
- ubiquitin-conjugating enzyme E2 A; Homo sapiens [David 2010]
- ubiquitin-conjugating enzyme E2 B; Homo sapiens [David 2010]
- ubiquitin-conjugating enzyme E2 C; Homo sapiens [David 2010]
- ubiquitin-conjugating enzyme E2 D1; Homo sapiens [David 2010]
- ubiquitin-conjugating enzyme E2 D2; Homo sapiens [David 2010]
- ubiquitin-conjugating enzyme E2 D3; Homo sapiens [David 2010]
- ubiquitin-conjugating enzyme E2 D4; Homo sapiens [David 2010]
- ubiquitin-conjugating enzyme E2 E1; Homo sapiens [David 2010]
- ubiquitin-conjugating enzyme E2 E2; Homo sapiens [David 2010]
- ubiquitin-conjugating enzyme E2 E3; Homo sapiens [David 2010]
- ubiquitin-conjugating enzyme E2 G1; Homo sapiens [David 2010]
- ubiquitin-conjugating enzyme E2 G2; Homo sapiens [David 2010]
- ubiquitin-conjugating enzyme E2 H; Homo sapiens [David 2010]
- ubiquitin-conjugating enzyme E2 K; Homo sapiens [David 2010]
- ubiquitin-conjugating enzyme E2 L3; Homo sapiens [David 2010]
- ubiquitin-conjugating enzyme E2 N; Homo sapiens [David 2010]
- ubiquitin-conjugating enzyme E2 O; Homo sapiens [Ullah 2019, Chen 2018]
- Ubiquitin-conjugating enzyme E2 Q2; Homo sapiens [David 2010]
- ubiquitin-conjugating enzyme E2 R1; Homo sapiens [David 2010]
- ubiquitin-conjugating enzyme E2 R2; Homo sapiens [David 2010]
- ubiquitin-conjugating enzyme E2 S; Homo sapiens [David 2010]
- ubiquitin-conjugating enzyme E2 variant 1; Homo sapiens [David 2010]
- ubiquitin-conjugating enzyme E2 variant 2; Homo sapiens [David 2010]
- ubiquitin-conjugating enzyme E2 W; Homo sapiens [David 2010]
- ubiquitin-conjugating enzyme E2-25 kDa; Homo sapiens [David 2010]
- ubiquitin-conjugating enzyme E2-CDC34; Homo sapiens [David 2010]

References:
[Klemperer 1989] Klemperer, N.S.; Berleth, E.S.; Pickart, C.M. A novel, arsenite-sensitive E2 of the ubiquitin pathway: purification and properties (1989), Biochemistry, 11, 6035-6042.
[David 2010] David, Y.; Ziv, T.; Admon, A.; Navon, A. The E2 ubiquitin-conjugating enzymes direct polyubiquitination to preferred lysines (2010), J. Biol. Chem., 285, 8595-8604.
[Shin 2011] Shin, D.Y.; Lee, H.; Park, E.S.; Yoo, Y.J. Assembly of different length of polyubiquitins on the catalytic cysteine of E2 enzymes without E3 ligase; a novel application of non-reduced/reduced 2-dimensional electrophoresis (2011), FEBS Lett., 585, 3959-3963.
[Pickart 1985] Pickart, C.M.; Rose, I.A. Functional heterogeneity of ubiquitin carrier proteins (1985), J. Biol. Chem., 260, 1573-1581.
[Haas 1988] Haas, A.L.; Bright, P.M.; Jackson, V.E. Functional diversity among putative E2 isozymes in the mechanism of ubiquitin-histone ligation (1988), J. Biol. Chem., 263, 13268-13275.
[Pitluk 1995] Pitluk, Z.W.; McDonough, M.; Sangan, P.; Gonda, D.K. Novel CDC34 (UBC3) ubiquitin-conjugating enzyme mutants obtained by charge-to-alanine scanning mutagenesis (1995), Mol. Cell. Biol., 15, 1210-1219.
[Song 2004] Song, L.; Chen, S.; Yu, X.; Wu, Z.; Xu, J.; Yang, G.; Zheng, N.; Hu, X.; Guo, L.; Dai, J.; Xu, J.; Ji, C.; Gu, S.; Ying, K. Molecular cloning and characterization of cDNA encoding a ubiquitin-conjugating enzyme from Clonorchis sinensis (2004), Parasitol. Res., 94, 227-232.
[Cook 2015] Cook, B.W.; Barber, K.R.; Shilton, B.H.; Shaw, G.S. The HIP2-ubiquitin conjugate forms a non-compact monomeric thioester during di-ubiquitin synthesis (2015), PLoS ONE, 10, e0120318.
[Ullah 2019] Ullah, K.; Zubia, E.; Narayan, M.; Yang, J.; Xu, G. Diverse roles of the E2/E3 hybrid enzyme UBE2O in the regulation of protein ubiquitination, cellular functions, and disease onset (2019), FEBS J., 286, 2018-2034 .
[Chen 2018] Chen, S.; Yang, J.; Zhang, Y.; Duan, C.; Liu, Q.; Huang, Z.; Xu, Y.; Zhou, L.; Xu, G. Ubiquitin-conjugating enzyme UBE2O regulates cellular clock function by promoting the degradation of the transcription factor BMAL1 (2018), J. Biol. Chem., 293, 11296-11309 .
[Lim 2016] Lim, J.; Shin, H.; Chung, K.; Kim, N.; Kim, J.; Jung, H.; Im, D.; Jung, C. E2-EPF UCP possesses E3 ubiquitin ligase activity via its cysteine 118 residue (2016), PLoS ONE, 11, e0163710 .